Organism: Homo sapiens

Receptors in cell-cell communication lists:
ACVR1+ACVR2A: listed by CellPhoneDB v5; Signaling by Inhibin/Activin; ligand-receptor; PMID 22710174, 22991378
ACVR1+ACVR2B: listed by CellPhoneDB v5; Signaling by Inhibin/Activin; ligand-receptor; PMID 22710174, 22991378
ACVR1B+ACVR2A: listed by CellPhoneDB v5; Signaling by Inhibin/Activin; ligand-receptor; PMID 22710174, 22991378
ACVR1B+ACVR2B: listed by CellPhoneDB v5; Signaling by Inhibin/Activin; ligand-receptor; PMID 22710174, 22991378
ACVR1C+ACVR2A: listed by CellPhoneDB v5; Signaling by Inhibin/Activin; ligand-receptor; PMID 22710174, 22991378
ACVR1C+ACVR2B: listed by CellPhoneDB v5; Signaling by Inhibin/Activin; ligand-receptor; PMID 22710174, 22991378

Ligand: INHBA+INHA